D-myo-inositol (1,4,5)-trisphosphate biosynthesis

Organism: Arabidopsis thaliana
Source: AraCyc 15.0

Reactions in order:
1. a CDP-diacylglycerol + myo-inositol => a 1-phosphatidyl-1D-myo-inositol + CMP + H+ (EC 2.7.8.11; 2.7.8.11-RXN)
   enzyme: CDP-diacylglycerol-inositol 3-phosphatidyltransferase, encoded by AT4G38570.1, AT1G64400.1, AT4G23850.1, AT4G11030.1; evidence: computational
   enzyme: CDP-diacylglycerol:myo-inositol phosphatidyltransferase, encoded by AtPIS1 (AT1G68000.1); evidence: experimental, PMID 10411624. Note: The enzyme activity is dependent on the presence of Mn2+ or Mg2+.
2. a 1-phosphatidyl-1D-myo-inositol + ATP => a 1-phosphatidyl-1D-myo-inositol 4-phosphate + ADP + H+ (EC 2.7.1.67; 1-PHOSPHATIDYLINOSITOL-KINASE-RXN)
   enzyme: 1-phosphatidylinositol 4-kinase, encoded by AT5G64070.1; evidence: experimental, PMID 10026194
   enzyme: phosphatidylinositol 4-kinase, encoded by AT1G27535.1; evidence: computational
   enzyme: 1-phosphatidylinositol 4-kinase, encoded by AT1G13640.1, AT1G51040.1, AT3G43950.1, AT1G26270.1, AT2G46500.1, AT1G67635.1, AT2G03890.1, AT2G40850.1, AT1G49340.1, AT3G56600.1, AT1G64460.1, AT5G09350.1, AT1G27570.1, AT5G24240.1; evidence: computational
   enzyme: 1-phosphatidylinositol 4-kinase, encoded by AT1G49340.2; evidence: experimental, PMID 9712908
3. a 1-phosphatidyl-1D-myo-inositol 4-phosphate + ATP => a 1-phosphatidyl-1D-myo-inositol 4,5-bisphosphate + ADP + H+ (EC 2.7.1.68; 2.7.1.68-RXN)
   enzyme: 1-phosphatidylinositol-4-phosphate 5-kinase, encoded by AT1G21980.1, AT1G01460.1, AT1G60890.2, AT3G07960.1, AT1G10900.1, AT2G35170.1, AT4G17080.1, AT1G77740.1, AT3G09920.1, AT2G41210.1, AT1G77660.1, AT1G21920.1; evidence: computational
   enzyme: phosphatidylinositol 4 phosphate 5 kinase, encoded by AT2G26420.2, AT4G01190.2; evidence: computational
   enzyme: 1-phosphatidylinositol-4-phosphate 5-kinase, encoded by AT3G56960.1; evidence: computational, experimental, PMID 17883374
   enzyme: 1-phosphatidylinositol-4-phosphate 5-kinase, encoded by AT2G26420.1; evidence: computational, experimental, PMID 18178770
   enzyme: 1-phosphatidylinositol-4-phosphate 5-kinase, encoded by AT4G01190.1; evidence: computational, experimental, PMID 15949803
4. a 1-phosphatidyl-1D-myo-inositol 5-phosphate + ATP => a 1-phosphatidyl-1D-myo-inositol 4,5-bisphosphate + ADP + H+ (EC 2.7.1.149; 2.7.1.149-RXN)
   no enzyme is linked to this step in the database
5. a 1-phosphatidyl-1D-myo-inositol 4,5-bisphosphate + H2O => a 1,2-diacyl-sn-glycerol + D-myo-inositol (1,4,5)-trisphosphate + H+ (EC 3.1.4.11; 3.1.4.11-RXN)
   enzyme: phosphoinositide phospholipase C, encoded by AT3G55940.1, AT2G40116.1, AT5G58690.1, AT4G34920.1, AT5G58700.1, AT4G34930.1, AT4G38530.1, AT4G38690.1, AT3G47220.1, AT1G13680.1; evidence: computational
   enzyme: phosphatidylinositol 4,5-bisphosphate lipase C, gene not recorded; activated by Ca2+, Mg2+; inhibited by Mn2+; Km a 1-phosphatidyl-1D-myo-inositol 4,5-bisphosphate 200 µM; evidence: experimental, PMID 1310875
   enzyme: phosphatidylinositol 4,5-bisphosphate lipase C, encoded by AT3G47290.2; evidence: computational
   enzyme: phospholipase C, encoded by AtPLC2 + AtPLC2 (AT3G08510.1); located in membrane; evidence: experimental, PMID 11377433. Note: The enzyme activity of AtPLC2 requires micromolar Ca2+. Its maximum hydrolytical activity was reached with 1 micromolar Ca2+.
   enzyme: phospholipase C, encoded by AtPLC1 + AtPLC1 (AT5G58670.1); evidence: experimental, PMID 7732004. Note: AtPLC1 hydrolyzes PIP2 in a Ca2+ dependent manner. The optimum Ca2+ concentration is 1 micromolar. AtPLC1 also hydrolyzes PI (phosphotidylinositol) but at a lower activity compared to PIP2. Its catalytic activity with PI requires higher concentration of Ca2+.
   follows step 3

Genes (49): PIS2, LACS3, LACS4, PIS1, AT4G11030, PI-4KBETA1, AT1G27535, AT1G13640, AT1G51040, AT3G43950, AT1G26270, ATPI4K ALPHA, PI4K GAMMA 4, AT1G67635, PI4K GAMMA 7, PI4K GAMMA 1, AT3G56600, AT1G64460, PI-4KBETA2, AT1G27570, AT5G24240, PIP5K1, PIPK11, AT1G60890, PIP5K3, PIP5K4, PIP5K6, AT1G10900, AT2G35170, PIPK10, AT4G17080, PIP5K2, PIP5K9, PIP5K5, AT1G77660, AT1G21920, AT3G55940, AT2G40116, PLC5, AT4G34920, PLC4, PLC8, AT4G34930, PLC1, AT4G38690, PLC9, AT1G13680, PLC2, AtPLC1

Identifier: PWY-6351
Synonyms: IP3 biosynthesis
Pathway class: Cyclitol Biosynthesis
Linked pathways: D-myo-inositol (1,4,5)-trisphosphate -> D-myo-inositol (1,4,5)-trisphosphate degradation -> D-myo-inositol (1,3,4)-trisphosphate biosynthesis; myo-inositol -> myo-inositol biosynthesis
Evidence: experimental
References: PMID 6605482

Summary:
General Background

myo-Inositol-containing phospholipids play an important role in the control of cellular functions within eukaryotic cells, being part of the intracellular signal transductions pathways from various regulators, including hormones, neurotransmitters, growth factors, and serum [PMID 164246]. When these regulators interact with their receptors in cell membranes, they induce the hydrolysis of certain phosphoinositides to produce second messenger molecules.

A particularly important reaction is the cleavage of 1-phosphatidyl-1D-myo-inositol 4,5-bisphosphate, which produces two important secondary messaengers. One of the cleavage products, D-myo-inositol (1,4,5)-trisphosphate, mobilizes Ca2+ ions from intracellular vesicular stores [PMID 6605482, 6146314] while the other product, 1,2-diacyl-sn-glycerol, activates protein kinase C [PMID 438153, 6232463], resulting in a variety of biochemical and pharmacological responses. The second messengers derived from inositol phospholipids are crucial for initiation of cellular activation, proliferation, differentiation and apoptosis.

Variability in the sensitivity of individual receptors to D-myo-inositol (1,4,5)-trisphosphate is a key factor that determines whether transient fluxes of Ca2+ release are destined to remain a localized phenomenon, or instead are recruited to produce calcium waves that sweep across the cell.

About This Pathway

Phosphatidylinositol is synthesized from CDP-diacylglycerol and myo-inositol by phosphatidylinositol synthase.

This compound can be phosphorylated by several kinases. In this pathway, it is converted by phosphatidylinositol 4-kinase enzymes to phosphatidylinositol 4-phosphate, which is phosphorylated again by phosphatidylinositol-4-phosphate 5-kinases to form phosphatidylinositol 4,5-bisphosphate. Even though it has been shown that phosphatidylinositol 4,5-bisphosphate is also synthesized from phosphatidylinositol 5-phosphate [PMID 9367159], it is generally accepted that the majority of the phosphatidylinositol 4,5-bisphosphate in mammalian cells comes from phosphatidylinositol 4-phosphate phosphorylation [PMID 12897244].

The last step in this pathway, which is the most important, is catalyzed by phospholipase C enzymes. These enzymes, acting in response to receptor activation, cleave phosphatidylinositol-4,5-bisphosphate to 1,2-diacylglycerol (DAG) and D-myo-inositol (1,4,5)-trisphosphate (IP3).

This signal transduction pathway is common to all eukaryotes, and these enzymes are found from yeast to mammals [PMID 4301226]. However, while yeast only have one or two isoform for each enzyme, mammals have very many isoforms (not all of which are presented here) that are expressed in different tissues and under different circumstances. The presence of so many isoforms enables the transducton of multiple signals without interference in complex networks of signaling cascades that are not yet well understood [PMID 18341203].

For example, humans have at least four isoforms of phosphatidylinositol 4-kinase, four isoforms of phosphatidylinositol-4-phosphate 5-kinase, and eleven isoforms of phospholipase C enzymes that belong to at least six distinct classes [PMID 11395409, 12117804, 17895620].
